Thrombocyte differentiation enabled by thpo Drer
Organism: Danio rerio
Type: Gene Ontology causal activity model

Activities:
1. activity of thpo [mutant phenotype: PMID 35622056]
   is causally upstream of or within thrombocyte differentiation [mutant phenotype: PMID 35622056]
Other statements:
- molecular_function
- thpo
- thrombocyte differentiation

Gene products: thpo